Data on one enzyme class from the literature (BRENDA) (part 2 of 4)
Reaction: Exonucleolytic cleavage in the 3'- to 5'- direction to yield nucleoside 5'-phosphates

Substrates and products (continued):
- ssDNA + H2O -> ? (the enzyme degrades both single-stranded (ss) and double-stranded (ds) DNA at similar rates in vitro at temperatures of physiological relevance. No difference is found in the cleavage of 3'-recessive, 3'-protruding and blunt-ended DNA duplexes at these temperatures. A single-stranded nick in duplex DNA is less readily employed by the enzyme to initiate cleavage than a free 3' end. At lower temperatures, Sso polB1 cleavs ssDNA more efficiently than dsDNA); Saccharolobus solfataricus, Saccharolobus solfataricus P2 [Lou 2004]
- ssDNA 10 mer + H2O -> ?; Thermus thermophilus, Thermus thermophilus HB8 / ATCC 27634 / DSM 579 [Shimada 2010]
- ssDNA 21 mer + H2O -> ?; Thermus thermophilus, Thermus thermophilus HB8 / ATCC 27634 / DSM 579 [Shimada 2010]
- ssDNA 28 mer + H2O -> ?; Thermus thermophilus, Thermus thermophilus HB8 / ATCC 27634 / DSM 579 [Shimada 2010]
- ssDNA 40 mer + H2O -> ?; Thermus thermophilus [Shimada 2010]
- ssDNA 50 mer + H2O -> ?; Thermus thermophilus [Shimada 2010]

Metals and ions:
- wild-type enzyme structures in complex with Mn2+ or Ba2+, binding structures, anomalous scattering, overview; Homo sapiens [Orans 2011]
- Co2+ (activity requires divalent cations); Thermus thermophilus [Shimada 2010]
- K+ (required); Homo sapiens [Vallur 2010a]
- K+ (the K+-binding site lies in the H2TH domain); Homo sapiens [Orans 2011]
- Mg2+; Escherichia coli [Ray 1974]
- Mg2+ (8 mM used in assay conditions); Human alphaherpesvirus 1 [Lawler 2018]
- Mg2+ (Arg-316 rotamer position allows a nonactive site Mg2+ ion to bind to an acidic pocket formed by Glu-150, Glu-318, and Asp-319); Escherichia coli [Lu 2008]
- Mg2+ (absolute requirement); Escherichia coli [Lehman 1966]
- Mg2+ (activity requires divalent cations); Thermus thermophilus [Shimada 2010]
- Mg2+ (dependent upon a divalent cation, and Mg2+ is the most preferable); Pyrococcus furiosus [Tori 2013]
- Mg2+ (required); Homo sapiens, Bacillus subtilis [Werner 2005, Orans 2011, Vallur 2010a, Redrejo-Rodriguez 2016]
- Mg2+ (required, binds at the active site, the Mg2+ ion is coordinated with near octahedral geometry to the scissile phosphate, the carboxylate of Asp15 and three water molecules); Escherichia coli [Korada 2013]
- Mn2+ (activity requires divalent cations); Thermus thermophilus [Shimada 2010]
- Mn2+ (required); Homo sapiens [Vallur 2010a]

Activators (+):
- ExoI enzymatic activity is stimulated by single-stranded DNA-binding protein, whereby the hydrophobic C-terminal residues play critical roles in ExoI binding; Escherichia coli [Lu 2009]
- human BLM helicase, a member of the RecQ family, stimulates the nucleolytic activity of Exo1. Stimulation of hExo1 by BLM does not require ATP. Stimulation is specific because other RecQ homologs (human WRN, RecQ1, RecQ4 and RecQ5beta and Escherichia coli RecQ) fail to stimulate Exo1. RPA does not affect the nuclease activity of Exo1 alone, nor does it appreciably change substrate utilization by Exo1 in the presence of BLM helicase. BLM helicase physically interacts with Exo1; Homo sapiens [Nimonkar 2008]
- human EXO1 excision depends on the presence of a G loop, requires a nick and depends on transcription and transcriptional orientation; Homo sapiens [Vallur 2008]
- ssDNA-binding protein stimulates ExoI by recruiting the enzyme. ExoI/ssDNA-binding protein complex formation is necessary, but not sufficient for ssDNA-binding protein stimulation of ExoI activity; Escherichia coli [Lu 2008]
- 14-3-3 isoform eta; Homo sapiens [Keijzers 2016]
- 14-3-3 isoform sigma; Homo sapiens [Keijzers 2016]
- E. coli single-stranded binding protein (four molecules bind to exonuclease, carboxy terminus is the recognition site for the exonuclease, binds ssDNA to establish a conformation suitable for replication, recombination and repair); Escherichia coli [Genschel 2000]
- proliferating cell nuclear antigen; Homo sapiens [Keijzers 2016]

Inhibitors (-):
- 3' G4 telomeric tails inhibit Flap cleavage by human exonuclease 1, but not by human endonuclease 1; Homo sapiens [Vallur 2010b]
- 7-kDa DNA-binding proteins are capable of significantly inhibiting the excision and enhancing the extension of matched template primers by the polymerase. The proteins do not protect single-stranded DNA from cleavage by polB1. The 7-kDa proteins do not affect the proofreading ability of polB1 and are not inhibitory to the excision of mismatched primers by the polymerase. The dNTP concentrations required for the effective inhibition of the 3'-5' exonuclease activity of polB1 are lowered from 1 mM in the absence of the 7-kDa proteins to 50 M in the presence of the proteins at 65 °C; Saccharolobus solfataricus [Lou 2003]
- Escherichia coli RecQ inhibits Exo1, most likely by blocking Exo1 access to the ends of DNA; Homo sapiens [Nimonkar 2008]
- hydroxyurea induces degradation of Exo1b via polyubiquitinylation; Homo sapiens [El-Shemerly 2005]
- 5'-thiophosphorylated oligonucleotide; Escherichia coli [Yang 2008]
- camptothecin (on exposure to camptothecin, depletion of EXO1 in CtIP-deficient cells increases the frequency of DNA-PK-dependent radial chromosome formation); Homo sapiens [Eid 2010]
- EDTA (activity 88% reduced in the presence of Mg2+); Escherichia coli [Ray 1974]
- endonuclease CtIP (inhibitory effect of CtIP on EXO1 activity using either a radiolabelled DNA oligonucleotide substrate or a linearized plasmid both containing 3'-overhangs); Homo sapiens [Eid 2010]
- fullerene-oligonucleotide conjugate (increasing the amount of cDNA template reduces the inhibitory effect); Escherichia coli [Yang 2008]
- NTP (the strong 3'-5' exonuclease activity of polB1 is inhibited by 50% in the presence of 0.002 mM dNTPs, but remains measurable at up to 0.6 mM dNTPs); Saccharolobus solfataricus [Lou 2004]
- single-stranded DNA-binding protein (deleting the N-terminal most Met from the C-terminus of single-stranded DNA-binding protein sequence has a negligible effect on apparent binding to ExoI. The C-terminus of single-stranded DNA-binding proteins abrogate single-stranded DNA-binding protein stimulation of ExoI activity through a competitive inhibition mechanism, the peptides can disrupt ExoI/single-stranded DNA-binding protein/single-stranded DNA ternary complexes. C-terminus of single-stranded DNA-binding protein inhibition is dose-dependent, requiring ca. 0.001 mM peptide to achieve 50% inhibition and ca. 0.01 mM to reduce ExoI activity to C-terminus of single-stranded DNA-binding protein-free levels. Addition of up to 0.1 mM of C-terminus of single-stranded DNA-binding protein does not inhibit ExoI activity to levels below that of ExoI with free single-stranded DNA, and addition of the peptide to single-stranded DNA-binding-protein free reactions has no measurable effect on ExoI nuclease activity); Escherichia coli [Lu 2009]
- Zn2+; Bacillus subtilis [Redrejo-Rodriguez 2016]

IC50:
- 0.0043 mM for single-stranded DNA-binding protein (peptide inhibitor with N-terminal truncation WDFDDDIPF, at 22°C in 20 mM Tris-HCl buffer, pH 8.0, 100 mM NaCl, 1 mM MgCl2, 1 mM 2-mercaptoethanol, 0.1 g/l bovine serum albumin, 4% (v/v) glycerol, 1% (v/v) dimethyl sulfoxide); Escherichia coli [Lu 2009]
- 0.0052 mM for single-stranded DNA-binding protein (wild type peptide inhibitor, at 22°C in 20 mM Tris-HCl buffer, pH 8.0, 100 mM NaCl, 1 mM MgCl2, 1 mM 2-mercaptoethanol, 0.1 g/l bovine serum albumin, 4% (v/v) glycerol, 1% (v/v) dimethyl sulfoxide); Escherichia coli [Lu 2009]
- 0.0067 mM for single-stranded DNA-binding protein (peptide inhibitor with neutralizing modification WMDFDADIPF, at 22°C in 20 mM Tris-HCl buffer, pH 8.0, 100 mM NaCl, 1 mM MgCl2, 1 mM 2-mercaptoethanol, 0.1 g/l bovine serum albumin, 4% (v/v) glycerol, 1% (v/v) dimethyl sulfoxide); Escherichia coli [Lu 2009]
- 0.0085 mM for single-stranded DNA-binding protein (peptide inhibitor with neutralizing modification WMDFADDIPF, at 22°C in 20 mM Tris-HCl buffer, pH 8.0, 100 mM NaCl, 1 mM MgCl2, 1 mM 2-mercaptoethanol, 0.1 g/l bovine serum albumin, 4% (v/v) glycerol, 1% (v/v) dimethyl sulfoxide); Escherichia coli [Lu 2009]
- 0.0093 mM for single-stranded DNA-binding protein (peptide inhibitor with neutralizing modification WMDFDDAIPF, at 22°C in 20 mM Tris-HCl buffer, pH 8.0, 100 mM NaCl, 1 mM MgCl2, 1 mM 2-mercaptoethanol, 0.1 g/l bovine serum albumin, 4% (v/v) glycerol, 1% (v/v) dimethyl sulfoxide); Escherichia coli [Lu 2009]
- 0.0116 mM for single-stranded DNA-binding protein (peptide inhibitor with neutralizing modification WMAFDDDIPF, at 22°C in 20 mM Tris-HCl buffer, pH 8.0, 100 mM NaCl, 1 mM MgCl2, 1 mM 2-mercaptoethanol, 0.1 g/l bovine serum albumin, 4% (v/v) glycerol, 1% (v/v) dimethyl sulfoxide); Escherichia coli [Lu 2009]
- 0.0121 mM for single-stranded DNA-binding protein (peptide inhibitor with N-terminal truncation WFDDDIPF, at 22°C in 20 mM Tris-HCl buffer, pH 8.0, 100 mM NaCl, 1 mM MgCl2, 1 mM 2-mercaptoethanol, 0.1 g/l bovine serum albumin, 4% (v/v) glycerol, 1% (v/v) dimethyl sulfoxide); Escherichia coli [Lu 2009]
- 0.0253 mM for single-stranded DNA-binding protein (peptide inhibitor with N-terminal truncation WDDDIPF, at 22°C in 20 mM Tris-HCl buffer, pH 8.0, 100 mM NaCl, 1 mM MgCl2, 1 mM 2-mercaptoethanol, 0.1 g/l bovine serum albumin, 4% (v/v) glycerol, 1% (v/v) dimethyl sulfoxide); Escherichia coli [Lu 2009]
- 0.0335 mM for single-stranded DNA-binding protein (peptide inhibitor with N-terminal truncation WDDIPF, at 22°C in 20 mM Tris-HCl buffer, pH 8.0, 100 mM NaCl, 1 mM MgCl2, 1 mM 2-mercaptoethanol, 0.1 g/l bovine serum albumin, 4% (v/v) glycerol, 1% (v/v) dimethyl sulfoxide); Escherichia coli [Lu 2009]
- 0.0529 mM for single-stranded DNA-binding protein (peptide inhibitor with C-terminal modification/truncation WMDFDDDISF, at 22°C in 20 mM Tris-HCl buffer, pH 8.0, 100 mM NaCl, 1 mM MgCl2, 1 mM 2-mercaptoethanol, 0.1 g/l bovine serum albumin, 4% (v/v) glycerol, 1% (v/v) dimethyl sulfoxide); Escherichia coli [Lu 2009]
- 0.0791 mM for single-stranded DNA-binding protein (peptide inhibitor with N-terminal truncation WDIPF, at 22°C in 20 mM Tris-HCl buffer, pH 8.0, 100 mM NaCl, 1 mM MgCl2, 1 mM 2-mercaptoethanol, 0.1 g/l bovine serum albumin, 4% (v/v) glycerol, 1% (v/v) dimethyl sulfoxide); Escherichia coli [Lu 2009]
- 0.169 mM for single-stranded DNA-binding protein (peptide inhibitor with neutralizing modification WMAFAAAIPF, at 22°C in 20 mM Tris-HCl buffer, pH 8.0, 100 mM NaCl, 1 mM MgCl2, 1 mM 2-mercaptoethanol, 0.1 g/l bovine serum albumin, 4% (v/v) glycerol, 1% (v/v) dimethyl sulfoxide); Escherichia coli [Lu 2009]
- 0.252 mM for single-stranded DNA-binding protein (peptide inhibitor with N-terminal truncation WIPF, at 22°C in 20 mM Tris-HCl buffer, pH 8.0, 100 mM NaCl, 1 mM MgCl2, 1 mM 2-mercaptoethanol, 0.1 g/l bovine serum albumin, 4% (v/v) glycerol, 1% (v/v) dimethyl sulfoxide); Escherichia coli [Lu 2009]
- 0.382 mM for single-stranded DNA-binding protein (peptide inhibitor with C-terminal modification/truncation WMDFDDDIPY, at 22°C in 20 mM Tris-HCl buffer, pH 8.0, 100 mM NaCl, 1 mM MgCl2, 1 mM 2-mercaptoethanol, 0.1 g/l bovine serum albumin, 4% (v/v) glycerol, 1% (v/v) dimethyl sulfoxide); Escherichia coli [Lu 2009]
- 1 mM for single-stranded DNA-binding protein (peptide inhibitor with C-terminal modification/truncation WMDFDDD, at 22°C in 20 mM Tris-HCl buffer, pH 8.0, 100 mM NaCl, 1 mM MgCl2, 1 mM 2-mercaptoethanol, 0.1 g/l bovine serum albumin, 4% (v/v) glycerol, 1% (v/v) dimethyl sulfoxide); Escherichia coli [Lu 2009]
- 1 mM for single-stranded DNA-binding protein (peptide inhibitor with C-terminal modification/truncation WMDFDDDI, at 22°C in 20 mM Tris-HCl buffer, pH 8.0, 100 mM NaCl, 1 mM MgCl2, 1 mM 2-mercaptoethanol, 0.1 g/l bovine serum albumin, 4% (v/v) glycerol, 1% (v/v) dimethyl sulfoxide); Escherichia coli [Lu 2009]
- 1 mM for single-stranded DNA-binding protein (peptide inhibitor with C-terminal modification/truncation WMDFDDDIP, at 22°C in 20 mM Tris-HCl buffer, pH 8.0, 100 mM NaCl, 1 mM MgCl2, 1 mM 2-mercaptoethanol, 0.1 g/l bovine serum albumin, 4% (v/v) glycerol, 1% (v/v) dimethyl sulfoxide); Escherichia coli [Lu 2009]

KM:
- kinetics of the enzyme located in streptavidin-coated microspheres with biotinylated DNA substrate and Mg2+ cofactor; Homo sapiens [Werner 2005]
- 0.016 mM for single-stranded DNA (at 37°C, in 20 mM Tris-HCl buffer, pH 8.0, 100 mM NaCl, 3 mM MgCl2, 1 mM 2-mercaptoethanol, 0.1 g/l bovine serum albumin, 10% (v/v) glycerol, 5% (v/v) dimethyl sulfoxide); Escherichia coli [Lu 2009]
- 0.04 mM for oligonucleotide (polydT)(polydA)(polydT)(polydA); Escherichia coli [Brody 1985]
- 0.1 mM for oligonucleotide (polydA)4 (inverse dependence with polymer size); Escherichia coli [Brody 1986]
- 0.13 mM for ssDNA 50 mer (pH 7.5, 37°C); Thermus thermophilus [Shimada 2010]
- 0.16 mM for ssDNA 50 mer (pH 7.5, 60°C); Thermus thermophilus [Shimada 2010]
- 0.24 mM for ssDNA 40 mer (pH 7.5, 37°C); Thermus thermophilus [Shimada 2010]
- 0.26 mM for ssDNA 28 mer (pH 7.5, 37°C); Thermus thermophilus [Shimada 2010]
- 0.28 mM for ssDNA 10 mer (pH 7.5, 37°C); Thermus thermophilus [Shimada 2010]
- 0.29 mM for ssDNA 28 mer (pH 7.5, 60°C); Thermus thermophilus [Shimada 2010]
- 0.32 mM for ssDNA 40 mer (pH 7.5, 60°C); Thermus thermophilus [Shimada 2010]
- 0.35 mM for ssDNA 21 mer (pH 7.5, 37°C); Thermus thermophilus [Shimada 2010]
- 0.44 mM for ssDNA 21 mer (pH 7.5, 60°C); Thermus thermophilus [Shimada 2010]
- 0.48 mM for ssDNA 10 mer (pH 7.5, 60°C); Thermus thermophilus [Shimada 2010]

kcat:
- 0.17 s-1 for ssDNA 40 mer (pH 7.5, 37°C); Thermus thermophilus [Shimada 2010]
- 0.19 s-1 for ssDNA 50 mer (pH 7.5, 37°C); Thermus thermophilus [Shimada 2010]
- 0.23 s-1 for ssDNA 28 mer (pH 7.5, 37°C); Thermus thermophilus [Shimada 2010]
- 0.4 s-1 for ssDNA 21 mer (pH 7.5, 37°C); Thermus thermophilus [Shimada 2010]
- 0.71 s-1 for ssDNA 10 mer (pH 7.5, 37°C); Thermus thermophilus [Shimada 2010]
- 1 s-1 for ssDNA 50 mer (pH 7.5, 60°C); Thermus thermophilus [Shimada 2010]
- 1.9 s-1 for ssDNA 28 mer (pH 7.5, 60°C); Thermus thermophilus [Shimada 2010]
- 115.5 s-1 for single-stranded DNA (at 37°C, in 20 mM Tris-HCl buffer, pH 8.0, 100 mM NaCl, 3 mM MgCl2, 1 mM 2-mercaptoethanol, 0.1 g/l bovine serum albumin, 10% (v/v) glycerol, 5% (v/v) dimethyl sulfoxide); Escherichia coli [Lu 2009]
- 2.3 s-1 for ssDNA 40 mer (pH 7.5, 60°C); Thermus thermophilus [Shimada 2010]
- 5.3 s-1 for ssDNA 21 mer (pH 7.5, 60°C); Thermus thermophilus [Shimada 2010]
- 7.5 s-1 for ssDNA 10 mer (pH 7.5, 60°C); Thermus thermophilus [Shimada 2010]

kcat/KM:
- 0.72 mM-1 s-1 for ssDNA 40 mer (pH 7.5, 37°C); Thermus thermophilus [Shimada 2010]
- 0.83 mM-1 s-1 for ssDNA 28 mer (pH 7.5, 37°C); Thermus thermophilus [Shimada 2010]
- 1.1 mM-1 s-1 for ssDNA 21 mer (pH 7.5, 37°C); Thermus thermophilus [Shimada 2010]
- 1.7 mM-1 s-1 for ssDNA 50 mer (pH 7.5, 37°C); Thermus thermophilus [Shimada 2010]
- 12 mM-1 s-1 for ssDNA 21 mer (pH 7.5, 60°C); Thermus thermophilus [Shimada 2010]
- 16 mM-1 s-1 for ssDNA 10 mer (pH 7.5, 60°C); Thermus thermophilus [Shimada 2010]
- 2.6 mM-1 s-1 for ssDNA 10 mer (pH 7.5, 37°C); Thermus thermophilus [Shimada 2010]
- 6.4 mM-1 s-1 for ssDNA 50 mer (pH 7.5, 60°C); Thermus thermophilus [Shimada 2010]
- 7 mM-1 s-1 for ssDNA 28 mer (pH 7.5, 60°C); Thermus thermophilus [Shimada 2010]
- 7.5 mM-1 s-1 for ssDNA 40 mer (pH 7.5, 60°C); Thermus thermophilus [Shimada 2010]

Specific activity:
- 0.018 µmol/min/mg; Escherichia coli [Prasher 1983]

Function:
- comparison of exonuclease 1, EXO1, and Flap endonuclease 1, FEN1, activities on G4 DNA substrates, hFEN1, but not hEXO1, cleaves 59 telomeric G4 DNA, overview. Telomeres are composed of G-rich repeats that readily form G4 DNA. human EXO1 and FEN1 exhibit distinct activities on G4 DNA substrates representative of intermediates in immunoglobulin class switch recombination, distinct telomeric phenotypes caused by EXO1 and FEN1 deficiencies, overview; Homo sapiens [Vallur 2010b]
- mapping of region on hEXO1 required for recruitment to DNA double strand breaks, mechanism of hEXO1 recruitment, overview; Homo sapiens [Liberti 2011]
- structures of hExo1 in complex with a DNA substrate, overview; Homo sapiens [Orans 2011]
- the enzyme crystal structure, in the absence of DNA, shows a C-shaped molecule with three domains that form a central positively charged groove. The active site is at the bottom of the groove, while an extended loop, proposed to encircle the DNA, crosses over the groove. Analysis of the active site structure of enzyme with bound ssDNA nucleotides, overview; Escherichia coli [Korada 2013]
- two-step model of DNA end resection; Homo sapiens [Eid 2010]
- evolution (exonuclease 1 is highly conserved from yeast to human); Homo sapiens [Sertic 2011]
- evolution (the enzyme is a member of the RAD2 nuclease family); Escherichia coli [Korada 2013]
- malfunction (a defect of the enzyme is associated with different types of cancers, including Lynch Syndrome, breast, ovarian, lung, pancreatic, and gastric tract cancer); Homo sapiens [Keijzers 2018]
- malfunction (enzyme mutations correlate with increased susceptibility to some cancers); Homo sapiens [Keijzers 2016]
- malfunction (enzyme-deficient exo1DELTA yeast cells repairing plasmids with 5'-extensions can produce repair junction with templated insertions. Exo1D mutants have a reduced median size of deletions when joining DNA with blunt ends, and exo1D pol4D mutants repair blunt ends with a very low frequency of deletions, phenotypes, overview); Saccharomyces cerevisiae [Bahmed 2011]
- malfunction (in nonreplicating cells, depletion or downregulation of hEXO1 reduces unscheduled DNA synthesis after UV irradiation, prevents ubiquitylation of histone H2A, and impairs activation of the checkpoint signal transduction cascade in response to UV damage); Homo sapiens [Sertic 2011]
- malfunction (nearly all double-strand breaks are converted to chromosome breaks in cells lacking both exonuclease 1 activity and RAD50/MRE11/XRS2, MRX, complex); Saccharomyces cerevisiae [Nakai 2011]
- malfunction (on exposure to camptothecin, depletion of EXO1 in CtIP-deficient cells increases the frequency of DNA-PK-dependent radial chromosome formation); Homo sapiens [Eid 2010]
- metabolism (exonuclease 1 is a multifunctional 5'->3' exonuclease and a DNA structure-specific DNA endonuclease); Homo sapiens [Keijzers 2016]
- physiological function (DNA processing or resection carried out in the presence of Exo1 is efficient at preventing the double-strand break to chromosome break transition and that the exonuclease activity associated with exonuclease 1 plays a major role. Some feature of exonuclease processing or resection at a double-strand break is critical for maintaining broken chromosome ends in close proximity, additional role for Exo1 of maintaining chromosome continuity upon introduction of a double-strand break); Saccharomyces cerevisiae [Nakai 2011]
- physiological function (EXO1 can eliminate structures formed by trinucleotide repeats in the course of DNA replication); Homo sapiens [Vallur 2010a]
- physiological function (Exo1 acts at a late stage in end-processing during non-homologous end-joining, NHEJ. Exo1 can reverse nucleotide additions occurring due to polymerization, and may also be important for processing ends to expose microhomologies needed for NHEJ. Acurate joining is controlled at two steps, a first step that blocks mdification of DNA ends, which requires Tdp1, and a second step that occurs after synapsis that requires Exo1, overview); Saccharomyces cerevisiae [Bahmed 2011]
- physiological function (end resection of DNA, which is essential for the repair of DNA double-strand breaks by homologous recombination, relies first on the partnership between MRE11-RAD50-NBS1 and CtIP, followed by a processive step involving helicases and exonucleases such as exonuclease 1. Localization of EXO1 to double-strand breaks depends on both CtIP and MRE11-RAD50-NBS1. CtIP and EXO1 cooperate to prevent non-homologous end-joining); Homo sapiens [Eid 2010]
- physiological function (exonuclease 1 is implicated in numerous DNA metabolic pathways, including repair, recombination, replication, and telomere maintenance. Key role for hEXO1 in the UV-induced DNA damage response linking NER to checkpoint activation in human cells. hEXO1 accumulation requires XPF-dependent processing of UV-induced lesions and is enhanced by inhibition of DNA repair synthesis); Homo sapiens [Sertic 2011]
- physiological function (human exonuclease 1 is a multifunctional protein that plays roles in DNA metabolism, including replication, recombination and repair, substantiated by its interactions with proliferating cell nuclear antigen, DNA helicases BLM and WRN, and several DNA mismatch repair proteins); Homo sapiens [Liberti 2011]
- physiological function (human exonuclease 1 plays important roles in DNA repair and recombination processes that maintain genomic integrity, model of 5' exonuclease activity in human DNA mismatch repair, overview. Analysis of the mechanism by which this 5' structure-specific exo- and endonuclease family, including Exo1, recognizes and processes diverse DNA structures, conformational control of a mobile region in the catalytic site suggests a mechanism for allosteric regulation by binding to protein partners, overview); Homo sapiens [Orans 2011]
- physiological function (in addition to performing a variety of functions during mitotic growth, Exo1 is also important for the production of crossovers during meiosis, the nuclease activity of exonuclease I is essential for normal 5'-3' resection at the Spo11-dependent HIS4 hotspot in otherwise wild-type cells. This same activity is also required for normal levels of gene conversion at the locus. Exo1 also plays a nuclease-independent role in crossover promotion); Saccharomyces cerevisiae [Keelagher 2011]
- physiological function (in view of the strong exonuclease activity of Sso polB1 on matched dsDNA, its is suggested that Sulfolobus solfataricus may have evolved mechanisms to regulate the exonuclease/polymerase ratio of the enzyme, thereby reducing the cost of proofreading at high temperature); Saccharolobus solfataricus [Lou 2004]
- physiological function (the enzyme contributes to checkpoint progression and to several DNA repair pathways involved in reducing DNA replication stress, for example, in mismatch repair, translesion DNA synthesis, nucleotide excision repair, double-strand break repair, and checkpoint activation to restart stalled DNA forks); Homo sapiens [Keijzers 2018]
- physiological function (the enzyme is involved in a Thermococcales-specific DNA-repair pathway); Pyrococcus horikoshii [Miyazono 2014]
- physiological function (the enzyme plays roles in telomere maintenance, DNA replication, DNA mismatch repair and DNA double-stranded break repair and contributes to meiosis, immunoglobulin maturation, and micro-mediated end-joining); Homo sapiens [Keijzers 2016]

Localisation:
- nucleus; Escherichia coli, Homo sapiens, Mus musculus, Oryza sativa, Saccharomyces cerevisiae [Surtees 2004, Bardwell 2004, Furukawa 2008, Orans 2011, Bahmed 2011, Vallur 2010b]
- nucleus (EXO1 is bound to CtIP); Homo sapiens [Eid 2010]
- nucleus (in S-phase cells both hEXO1 isoforms accumulate in proliferating cell nuclear antigen-positive foci. After UV irradiation of cells both hEXO1a and hEXO1b accumulated similarly at local UV-induced DNA damages, LUDS, colocalizing with NER preincision factors. Inhibition of repair synthesis enhances hEXO1 accumulation at LUDs); Homo sapiens [Sertic 2011]
- nucleus (sub-nuclear localization of hEXO1 in replication foci during S-phase progression and in response to laser-induced DNA double strand breaks, hEXO1 is rapidly recruited to DNA double strand breaks, mechanism, overview. Co-localization with proliferating cell nuclear antigen. Mapping of region on hEXO1 required for recruitment to DNA double strand breaks); Homo sapiens [Liberti 2011]

Source tissue:
- BL-2 cell (Burkitt's lymphoma cell line); Mus musculus [Bardwell 2004]
- bone marrow; Mus musculus [Klapacz 2009]
- cell culture; Escherichia coli [Brody 1991, Phillips 1988, Phillips 1987, Genschel 2000, Silberstein 1987, Brody 1986, Brody 1985, Bassett 1984, Prasher 1983, Mackay 1974, Ray 1974, Yajko 1974, Lehman 1966, Lehman 1964]
- cell suspension culture (strong expression); Oryza sativa [Furukawa 2008]
- colon; Homo sapiens [Keijzers 2016]
- commercial preparation; Homo sapiens [Werner 2005]
- HEK-293T cell; Homo sapiens [El-Shemerly 2005, Eid 2010]
- leaf (yound leaves and mature leaves, weak expression); Oryza sativa [Furukawa 2008]
- MEF cell; Mus musculus [Klapacz 2009]
- panicle (strong expression); Oryza sativa [Furukawa 2008]
- placenta; Homo sapiens [Keijzers 2016]
- root (weak expression); Oryza sativa [Furukawa 2008]
- root tip (moderate expression); Oryza sativa [Furukawa 2008]
- shoot apex (strong expression); Oryza sativa [Furukawa 2008]
- spleen; Mus musculus [Klapacz 2009]
- testis; Homo sapiens [Keijzers 2016]
- thymus; Mus musculus, Homo sapiens [Klapacz 2009, Keijzers 2016]

Enzyme: EC 3.1.11.1: exodeoxyribonuclease I.

References:
[Brody 1991] Brody, R.S. Nucleotide positions responsible for the processivity of the reaction of exonuclease I with oligodeoxyribonucleotides (1991), Biochemistry, 30, 7072-7080.
[Phillips 1988] Phillips, G.J.; Prasher, D.C.; Kushner, S.R. Physical and biochemical characterization of cloned sbcB and xonA mutations from Escherichia coli K-12 (1988), J. Bacteriol., 170, 2089-2094.
[Phillips 1987] Phillips, G.J.; Kushner, S.R. Determination of the nucleotide sequence for the exonuclease I structural gene (sbcB) of Escherichia coli K12 (1987), J. Biol. Chem., 262, 455-459.
[Genschel 2000] Genschel, J.; Curth, U.; Urbanke, C. Interaction of E. coli single-stranded DNA binding protein (SSB) with exonuclease I. The carboxy-terminus of SSB is the recognition site for the nuclease (2000), Biol. Chem., 381, 183-192.
[Silberstein 1987] Silberstein, Z.; Cohen, A. Synthesis of linear multimers of OriC and pBR322 derivatives in Escherichia coli K-12: Role of recombination and replication functions (1987), J. Bacteriol., 169, 3131-3137.
[Brody 1986] Brody, R.S.; Doherty, K.G.; Zimmermann, P.D. Processivity and kinetics of the reaction of exonuclease I from Escherichia coli with polydeoxyribonucleotides (1986), J. Biol. Chem., 261, 7136-7143.
[Brody 1985] Brody, R.S.; Doherty, K.G. Stereochemical course of hydrolysis of DNA by exonuclease I from Escherichia coli (1985), Biochemistry, 24, 2072-2076.
[Bassett 1984] Bassett, C.L.; Kushner, S.R. Exonucleases I, III, and V are required for stability of ColE1-related plasmids in Escherichia coli (1984), J. Bacteriol., 157, 661-664.
[Prasher 1983] Prasher, D.C.; Conarro L.; Kushner, S.R. Amplification and purification of exonuclease I from Escherichia coli (1983), J. Biol. Chem., 2558, 6340-6343.
[Mackay 1974] Mackay, V.; Linn, S. Molecular structure of exonuclease I from Escherichia coli B (1974), Biochim. Biophys. Acta, 349, 131-134.
[Ray 1974] Ray, R.K.; Reuben, R.; Molineux, I.; Gefter, M. The purification of exonuclease I from Escherichia coli by affinity chromatography (1974), J. Biol. Chem., 249, 5379-5381.
[Yajko 1974] Yajko, D.M.; Valentine, M.C.; Weiss, B. Mutants of Escherichia coli with altered deoxyribonucleases. II. Isolation and characterization of mutants for exonuclease I (1974), J. Mol. Biol., 85, 323-342.
[Lehman 1966] Lehman, I.R. Exonuclease I (phosphodiesterase) (I) from Escherichia coli (1966), Procedures in Nucleic Acid Research (Cantoni, G. L. , Davies, D. R. , eds. ), , 203-211.
[Lehman 1964] Lehman, I.R.; Nussbaum, A.L. The deoxyribonucleases of Escherichia coli. V. On the specificity of exonuclease I (phosphodiesterase) (1964), J. Biol. Chem., 239, 2628-2636.
[Werner 2005] Werner, J.H.; Cai, H.; Keller, R.A.; Goodwin, P.M. Exonuclease I hydrolyzes DNA with a distribution of rates (2005), Biophys. J., 88, 1403-1412.
[El-Shemerly 2005] El-Shemerly, M.; Janscak, P.; Hess, D.; Jiricny, J.; Ferrari, S. Degradation of human exonuclease 1b upon DNA synthesis inhibition (2005), Cancer Res., 65, 3604-3609.
[Surtees 2004] Surtees, J.A.; Alani, E. Replication factors license exonuclease I in mismatch repair (2004), Mol. Cell, 15, 164-166.
[Bardwell 2004] Bardwell, P.D.; Woo, C.J.; Wei, K.; Li, Z.; Martin, A.; Sack, S.Z.; Parris, T.; Edelmann, W.; Scharff, M.D. Altered somatic hypermutation and reduced class-switch recombination in exonuclease 1-mutant mice (2004), Nat. Immunol., 5, 224-229.
[Furukawa 2008] Furukawa, T.; Imamura, T.; Kitamoto, H.K.; Shimada, H. Rice exonuclease-1 homologue, OsEXO1, that interacts with DNA polymerase lambda and RPA subunit proteins, is involved in cell proliferation (2008), Plant Mol. Biol., 66, 519-531.
[Yang 2008] Yang, X.; Meng, X.; Li, B.; Chen, Z.; Zhao, D.; Tan, X.; Yu, Q. Inhibition of in vitro amplification of targeted DNA fragment and activity of exonuclease I by a fullerene-oligonucleotide conjugate (2008), Biologicals, 36, 223-226.
[Vallur 2008] Vallur, A.C.; Maizels, N. Activities of human exonuclease 1 that promote cleavage of transcribed immunoglobulin switch regions (2008), Proc. Natl. Acad. Sci. USA, 105, 16508-16512.
[Nimonkar 2008] Nimonkar, A.V.; Ozsoy, A.Z.; Genschel, J.; Modrich, P.; Kowalczykowski, S.C. Human exonuclease 1 and BLM helicase interact to resect DNA and initiate DNA repair (2008), Proc. Natl. Acad. Sci. USA, 105, 16906-16911.
[Lu 2008] Lu, D.; Keck, J.L. Structural basis of Escherichia coli single-stranded DNA-binding protein stimulation of exonuclease I (2008), Proc. Natl. Acad. Sci. USA, 105, 9169-9174.
[Klapacz 2009] Klapacz, J.; Meira, L.B.; Luchetti, D.G.; Calvo, J.A.; Bronson, R.T.; Edelmann, W.; Samson, L.D. O6-methylguanine-induced cell death involves exonuclease 1 as well as DNA mismatch recognition in vivo (2009), Proc. Natl. Acad. Sci. USA, 106, 576-581.
[Lu 2009] Lu, D.; Windsor, M.A.; Gellman, S.H.; Keck, J.L. Peptide inhibitors identify roles for SSB C-terminal residues in SSB/exonuclease I complex formation (2009), Biochemistry, 48, 6764-6771.
[Shimada 2010] Shimada, A.; Masui, R.; Nakagawa, N.; Takahata, Y.; Kim, K.; Kuramitsu, S.; Fukui, K. A novel single-stranded DNA-specific 3'-5' exonuclease, Thermus thermophilus exonuclease I, is involved in several DNA repair pathways (2010), Nucleic Acids Res., 38, 5692-5705.
[Orans 2011] Orans, J.; McSweeney, E.A.; Iyer, R.R.; Hast, M.A.; Hellinga, H.W.; Modrich, P.; Beese, L.S. Structures of human exonuclease 1 DNA complexes suggest a unified mechanism for nuclease family (2011), Cell, 145, 212-223.
[Nakai 2011] Nakai, W.; Westmoreland, J.; Yeh, E.; Bloom, K.; Resnick, M.A. Chromosome integrity at a double-strand break requires exonuclease 1 and MRX (2011), DNA Repair, 10, 102-110.
[Keelagher 2011] Keelagher, R.E.; Cotton, V.E.; Goldman, A.S.; Borts, R.H. Separable roles for exonuclease I in meiotic DNA double-strand break repair (2011), DNA Repair, 10, 126-137.
[Liberti 2011] Liberti, S.E.; Andersen, S.D.; Wang, J.; May, A.; Miron, S.; Perderiset, M.; Keijzers, G.; Nielsen, F.C.; Charbonnier, J.B.; Bohr, V.A.; Rasmussen, L.J. Bi-directional routing of DNA mismatch repair protein human exonuclease 1 to replication foci and DNA double strand breaks (2011), DNA Repair, 10, 73-86.
[Eid 2010] Eid, W.; Steger, M.; El-Shemerly, M.; Ferretti, L.P.; Pena-Diaz, J.; Koenig, C.; Valtorta, E.; Sartori, A.A.; Ferrari, S. DNA end resection by CtIP and exonuclease 1 prevents genomic instability (2010), EMBO Rep., 11, 962-968.
[Vallur 2010a] Vallur, A.C.; Maizels, N. Complementary roles for exonuclease 1 and Flap endonuclease 1 in maintenance of triplet repeats (2010), J. Biol. Chem., 285, 28514-28519.
[Bahmed 2011] Bahmed, K.; Seth, A.; Nitiss, K.C.; Nitiss, J.L. End-processing during non-homologous end-joining: a role for exonuclease 1 (2011), Nucleic Acids Res., 39, 970-978.
[Vallur 2010b] Vallur, A.C.; Maizels, N. Distinct activities of exonuclease 1 and flap endonuclease 1 at telomeric g4 DNA (2010), PLoS ONE, 5, e8908.
[Sertic 2011] Sertic, S.; Pizzi, S.; Cloney, R.; Lehmann, A.R.; Marini, F.; Plevani, P.; Muzi-Falconi, M. Human exonuclease 1 connects nucleotide excision repair (NER) processing with checkpoint activation in response to UV irradiation (2011), Proc. Natl. Acad. Sci. USA, 108, 13647-13652.
[Lou 2004] Lou, H.; Duan, Z.; Sun, T.; Huang, L. Cleavage of double-stranded DNA by the intrinsic 3-5 exonuclease activity of DNA polymerase B1 from the hyperthermophilic archaeon Sulfolobus solfataricus at high temperature (2004), FEMS Microbiol. Lett., 231, 111-117.
[Tori 2013] Tori, K.; Ishino, S.; Kiyonari, S.; Tahara, S.; Ishino, Y. A novel single-strand specific 3'-5' exonuclease found in the hyperthermophilic archaeon, Pyrococcus furiosus (2013), PLoS One, 8, e58497.
[Lou 2003] Lou, H.; Duan, Z.; Huo, X.; Huang, L. Modulation of hyperthermophilic DNA polymerase activity by archaeal chromatin proteins (2003), J. Biol. Chem., 279, 127-132.
[Miyazono 2014] Miyazono, K.I.; Tsutsumi, K.; Ishino, Y.; Tanokura, M. Expression, high-pressure refolding, purification, crystallization and preliminary X-ray analysis of a novel single-strand-specific 3'-5' exonuclease PhoExo I from Pyrococcus horikoshii OT3 (2014), Acta Crystallogr. Sect. F, 70, 1076-1079.
[Korada 2013] Korada, S.K.; Johns, T.D.; Smith, C.E.; Jones, N.D.; McCabe, K.A.; Bell, C.E. Crystal structures of Escherichia coli exonuclease I in complex with single-stranded DNA provide insights into the mechanism of processive digestion (2013), Nucleic Acids Res., 41, 5887-5897.
[Redrejo-Rodriguez 2016] Redrejo-Rodriguez, M.; Vigouroux, A.; Mursalimov, A.; Grin, I.; Alili, D.; Koshenov, Z.; Akishev, Z.; Maksimenko, A.; Bissenbaev, A.; Matkarimov, B.; Saparbaev, M.; Ishchenko, A.; Morera, S. Structural comparison of AP endonucleases from the exonuclease III family reveals new amino acid residues in human AP endonuclease 1 that are involved in incision of damaged DNA (2016), Biochimie, 128-129, 20-33 .
[Keijzers 2016] Keijzers, G.; Liu, D.; Rasmussen, L. Exonuclease 1 and its versatile roles in DNA repair (2016), Crit. Rev. Biochem. Mol. Biol., 51, 440-451 .
[Keijzers 2018] Keijzers, G.; Bakula, D.; Petr, M.A.; Madsen, N.G.K.; Teklu, A.; Mkrtchyan, G.; Osborne, B.; Scheibye-Knudsen, M. Human exonuclease 1 (EXO1) regulatory functions in DNA replication with putative roles in cancer (2018), Int. J. Mol. Sci., 20, E74 .
[Lawler 2018] Lawler, J.L.; Mukherjee, P.; Coen, D.M. Herpes simplex virus 1 DNA polymerase RNase H activity acts in a 3'-to-5' direction and is dependent on the 3'-to-5' exonuclease active site (2018), J. Virol., 92, e01813-17 .